2,4,5,2',5'-pentachlorobiphenyl (part 8 of 17)
Mus musculus, Comparative Toxicogenomics Database, MeSH C009828

- [2,4,4'-trichlorobiphenyl co-treated with 2,5,2',5'-tetrachlorobiphenyl co-treated with 2,4,5,2',5'-pentachlorobiphenyl co-treated with 2,2',3',4,4',5-hexachlorobiphenyl co-treated with 2,4,5,2',4',5'-hexachlorobiphenyl co-treated with PCB 180] results in decreased expression of ITGAD mRNA (PMID 25510870)
- [2,4,4'-trichlorobiphenyl co-treated with 2,5,2',5'-tetrachlorobiphenyl co-treated with 2,4,5,2',5'-pentachlorobiphenyl co-treated with 2,2',3',4,4',5-hexachlorobiphenyl co-treated with 2,4,5,2',4',5'-hexachlorobiphenyl co-treated with PCB 180] results in decreased expression of ITPKA mRNA (PMID 25510870)
- [2,4,4'-trichlorobiphenyl co-treated with 2,5,2',5'-tetrachlorobiphenyl co-treated with 2,4,5,2',5'-pentachlorobiphenyl co-treated with 2,2',3',4,4',5-hexachlorobiphenyl co-treated with 2,4,5,2',4',5'-hexachlorobiphenyl co-treated with PCB 180] results in decreased expression of ITPR1 mRNA (PMID 25510870)
- [2,4,4'-trichlorobiphenyl co-treated with 2,5,2',5'-tetrachlorobiphenyl co-treated with 2,4,5,2',5'-pentachlorobiphenyl co-treated with 2,2',3',4,4',5-hexachlorobiphenyl co-treated with 2,4,5,2',4',5'-hexachlorobiphenyl co-treated with PCB 180] results in decreased expression of ITPRID1 mRNA (PMID 25510870)
- [2,4,4'-trichlorobiphenyl co-treated with 2,5,2',5'-tetrachlorobiphenyl co-treated with 2,4,5,2',5'-pentachlorobiphenyl co-treated with 2,2',3',4,4',5-hexachlorobiphenyl co-treated with 2,4,5,2',4',5'-hexachlorobiphenyl co-treated with PCB 180] results in increased expression of ITSN1 mRNA (PMID 25510870)
- [2,4,4'-trichlorobiphenyl co-treated with 2,5,2',5'-tetrachlorobiphenyl co-treated with 2,4,5,2',5'-pentachlorobiphenyl co-treated with 2,2',3',4,4',5-hexachlorobiphenyl co-treated with 2,4,5,2',4',5'-hexachlorobiphenyl co-treated with PCB 180] results in increased expression of IWS1 mRNA (PMID 25510870)
- [2,4,4'-trichlorobiphenyl co-treated with 2,5,2',5'-tetrachlorobiphenyl co-treated with 2,4,5,2',5'-pentachlorobiphenyl co-treated with 2,2',3',4,4',5-hexachlorobiphenyl co-treated with 2,4,5,2',4',5'-hexachlorobiphenyl co-treated with PCB 180] results in decreased expression of JPH1 mRNA (PMID 25510870)
- [2,4,4'-trichlorobiphenyl co-treated with 2,5,2',5'-tetrachlorobiphenyl co-treated with 2,4,5,2',5'-pentachlorobiphenyl co-treated with 2,2',3',4,4',5-hexachlorobiphenyl co-treated with 2,4,5,2',4',5'-hexachlorobiphenyl co-treated with PCB 180] results in decreased expression of JPH3 mRNA (PMID 25510870)
- [2,4,4'-trichlorobiphenyl co-treated with 2,5,2',5'-tetrachlorobiphenyl co-treated with 2,4,5,2',5'-pentachlorobiphenyl co-treated with 2,2',3',4,4',5-hexachlorobiphenyl co-treated with 2,4,5,2',4',5'-hexachlorobiphenyl co-treated with PCB 180] results in decreased expression of KALRN mRNA (PMID 25510870)
- [2,4,4'-trichlorobiphenyl co-treated with 2,5,2',5'-tetrachlorobiphenyl co-treated with 2,4,5,2',5'-pentachlorobiphenyl co-treated with 2,2',3',4,4',5-hexachlorobiphenyl co-treated with 2,4,5,2',4',5'-hexachlorobiphenyl co-treated with PCB 180] results in increased expression of KANTR mRNA (PMID 25510870)
- [2,4,4'-trichlorobiphenyl co-treated with 2,5,2',5'-tetrachlorobiphenyl co-treated with 2,4,5,2',5'-pentachlorobiphenyl co-treated with 2,2',3',4,4',5-hexachlorobiphenyl co-treated with 2,4,5,2',4',5'-hexachlorobiphenyl co-treated with PCB 180] results in increased expression of KAT14 mRNA (PMID 25510870)
- [2,4,4'-trichlorobiphenyl co-treated with 2,5,2',5'-tetrachlorobiphenyl co-treated with 2,4,5,2',5'-pentachlorobiphenyl co-treated with 2,2',3',4,4',5-hexachlorobiphenyl co-treated with 2,4,5,2',4',5'-hexachlorobiphenyl co-treated with PCB 180] results in decreased expression of KBTBD12 mRNA (PMID 25510870)
- [2,4,4'-trichlorobiphenyl co-treated with 2,5,2',5'-tetrachlorobiphenyl co-treated with 2,4,5,2',5'-pentachlorobiphenyl co-treated with 2,2',3',4,4',5-hexachlorobiphenyl co-treated with 2,4,5,2',4',5'-hexachlorobiphenyl co-treated with PCB 180] results in decreased expression of KCNAB2 mRNA (PMID 25510870)
- [2,4,4'-trichlorobiphenyl co-treated with 2,5,2',5'-tetrachlorobiphenyl co-treated with 2,4,5,2',5'-pentachlorobiphenyl co-treated with 2,2',3',4,4',5-hexachlorobiphenyl co-treated with 2,4,5,2',4',5'-hexachlorobiphenyl co-treated with PCB 180] results in decreased expression of KCNC3 mRNA (PMID 25510870)
- [2,4,4'-trichlorobiphenyl co-treated with 2,5,2',5'-tetrachlorobiphenyl co-treated with 2,4,5,2',5'-pentachlorobiphenyl co-treated with 2,2',3',4,4',5-hexachlorobiphenyl co-treated with 2,4,5,2',4',5'-hexachlorobiphenyl co-treated with PCB 180] results in decreased expression of KCND2 mRNA (PMID 25510870)
- [2,4,4'-trichlorobiphenyl co-treated with 2,5,2',5'-tetrachlorobiphenyl co-treated with 2,4,5,2',5'-pentachlorobiphenyl co-treated with 2,2',3',4,4',5-hexachlorobiphenyl co-treated with 2,4,5,2',4',5'-hexachlorobiphenyl co-treated with PCB 180] results in decreased expression of KCND3 mRNA (PMID 25510870)
- [2,4,4'-trichlorobiphenyl co-treated with 2,5,2',5'-tetrachlorobiphenyl co-treated with 2,4,5,2',5'-pentachlorobiphenyl co-treated with 2,2',3',4,4',5-hexachlorobiphenyl co-treated with 2,4,5,2',4',5'-hexachlorobiphenyl co-treated with PCB 180] results in decreased expression of KCNE2 mRNA (PMID 25510870)
- [2,4,4'-trichlorobiphenyl co-treated with 2,5,2',5'-tetrachlorobiphenyl co-treated with 2,4,5,2',5'-pentachlorobiphenyl co-treated with 2,2',3',4,4',5-hexachlorobiphenyl co-treated with 2,4,5,2',4',5'-hexachlorobiphenyl co-treated with PCB 180] results in decreased expression of KCNG2 mRNA (PMID 25510870)
- [2,4,4'-trichlorobiphenyl co-treated with 2,5,2',5'-tetrachlorobiphenyl co-treated with 2,4,5,2',5'-pentachlorobiphenyl co-treated with 2,2',3',4,4',5-hexachlorobiphenyl co-treated with 2,4,5,2',4',5'-hexachlorobiphenyl co-treated with PCB 180] results in decreased expression of KCNG4 mRNA (PMID 25510870)
- [2,4,4'-trichlorobiphenyl co-treated with 2,5,2',5'-tetrachlorobiphenyl co-treated with 2,4,5,2',5'-pentachlorobiphenyl co-treated with 2,2',3',4,4',5-hexachlorobiphenyl co-treated with 2,4,5,2',4',5'-hexachlorobiphenyl co-treated with PCB 180] results in decreased expression of KCNIP4 mRNA (PMID 25510870)
- [2,4,4'-trichlorobiphenyl co-treated with 2,5,2',5'-tetrachlorobiphenyl co-treated with 2,4,5,2',5'-pentachlorobiphenyl co-treated with 2,2',3',4,4',5-hexachlorobiphenyl co-treated with 2,4,5,2',4',5'-hexachlorobiphenyl co-treated with PCB 180] results in decreased expression of KCNJ13 mRNA (PMID 25510870)
- [2,4,4'-trichlorobiphenyl co-treated with 2,5,2',5'-tetrachlorobiphenyl co-treated with 2,4,5,2',5'-pentachlorobiphenyl co-treated with 2,2',3',4,4',5-hexachlorobiphenyl co-treated with 2,4,5,2',4',5'-hexachlorobiphenyl co-treated with PCB 180] results in decreased expression of KCNK12 mRNA (PMID 25510870)
- [2,4,4'-trichlorobiphenyl co-treated with 2,5,2',5'-tetrachlorobiphenyl co-treated with 2,4,5,2',5'-pentachlorobiphenyl co-treated with 2,2',3',4,4',5-hexachlorobiphenyl co-treated with 2,4,5,2',4',5'-hexachlorobiphenyl co-treated with PCB 180] results in decreased expression of KCNMA1 mRNA (PMID 25510870)
- [2,4,4'-trichlorobiphenyl co-treated with 2,5,2',5'-tetrachlorobiphenyl co-treated with 2,4,5,2',5'-pentachlorobiphenyl co-treated with 2,2',3',4,4',5-hexachlorobiphenyl co-treated with 2,4,5,2',4',5'-hexachlorobiphenyl co-treated with PCB 180] results in decreased expression of KCNMA1 protein (PMID 25510870)
- [2,4,4'-trichlorobiphenyl co-treated with 2,5,2',5'-tetrachlorobiphenyl co-treated with 2,4,5,2',5'-pentachlorobiphenyl co-treated with 2,2',3',4,4',5-hexachlorobiphenyl co-treated with 2,4,5,2',4',5'-hexachlorobiphenyl co-treated with PCB 180] results in decreased expression of KCNMB2 mRNA (PMID 25510870)
- [2,4,4'-trichlorobiphenyl co-treated with 2,5,2',5'-tetrachlorobiphenyl co-treated with 2,4,5,2',5'-pentachlorobiphenyl co-treated with 2,2',3',4,4',5-hexachlorobiphenyl co-treated with 2,4,5,2',4',5'-hexachlorobiphenyl co-treated with PCB 180] results in increased expression of KCNQ2 mRNA (PMID 25510870)
- [2,4,4'-trichlorobiphenyl co-treated with 2,5,2',5'-tetrachlorobiphenyl co-treated with 2,4,5,2',5'-pentachlorobiphenyl co-treated with 2,2',3',4,4',5-hexachlorobiphenyl co-treated with 2,4,5,2',4',5'-hexachlorobiphenyl co-treated with PCB 180] results in increased expression of KCNQ5 mRNA (PMID 25510870)
- [2,4,4'-trichlorobiphenyl co-treated with 2,5,2',5'-tetrachlorobiphenyl co-treated with 2,4,5,2',5'-pentachlorobiphenyl co-treated with 2,2',3',4,4',5-hexachlorobiphenyl co-treated with 2,4,5,2',4',5'-hexachlorobiphenyl co-treated with PCB 180] results in decreased expression of KCTD14 mRNA (PMID 25510870)
- [2,4,4'-trichlorobiphenyl co-treated with 2,5,2',5'-tetrachlorobiphenyl co-treated with 2,4,5,2',5'-pentachlorobiphenyl co-treated with 2,2',3',4,4',5-hexachlorobiphenyl co-treated with 2,4,5,2',4',5'-hexachlorobiphenyl co-treated with PCB 180] results in increased expression of KCTD15 mRNA (PMID 25510870)
- [2,4,4'-trichlorobiphenyl co-treated with 2,5,2',5'-tetrachlorobiphenyl co-treated with 2,4,5,2',5'-pentachlorobiphenyl co-treated with 2,2',3',4,4',5-hexachlorobiphenyl co-treated with 2,4,5,2',4',5'-hexachlorobiphenyl co-treated with PCB 180] results in increased expression of KDM5B mRNA (PMID 25510870)
- [2,4,4'-trichlorobiphenyl co-treated with 2,5,2',5'-tetrachlorobiphenyl co-treated with 2,4,5,2',5'-pentachlorobiphenyl co-treated with 2,2',3',4,4',5-hexachlorobiphenyl co-treated with 2,4,5,2',4',5'-hexachlorobiphenyl co-treated with PCB 180] results in increased expression of KDM6B mRNA (PMID 25510870)
- [2,4,4'-trichlorobiphenyl co-treated with 2,5,2',5'-tetrachlorobiphenyl co-treated with 2,4,5,2',5'-pentachlorobiphenyl co-treated with 2,2',3',4,4',5-hexachlorobiphenyl co-treated with 2,4,5,2',4',5'-hexachlorobiphenyl co-treated with PCB 180] results in increased expression of KDR mRNA (PMID 25510870)
- [2,4,4'-trichlorobiphenyl co-treated with 2,5,2',5'-tetrachlorobiphenyl co-treated with 2,4,5,2',5'-pentachlorobiphenyl co-treated with 2,2',3',4,4',5-hexachlorobiphenyl co-treated with 2,4,5,2',4',5'-hexachlorobiphenyl co-treated with PCB 180] results in increased expression of KEL mRNA (PMID 25510870)
- [2,4,4'-trichlorobiphenyl co-treated with 2,5,2',5'-tetrachlorobiphenyl co-treated with 2,4,5,2',5'-pentachlorobiphenyl co-treated with 2,2',3',4,4',5-hexachlorobiphenyl co-treated with 2,4,5,2',4',5'-hexachlorobiphenyl co-treated with PCB 180] results in increased expression of KIF15 mRNA (PMID 25510870)
- [2,4,4'-trichlorobiphenyl co-treated with 2,5,2',5'-tetrachlorobiphenyl co-treated with 2,4,5,2',5'-pentachlorobiphenyl co-treated with 2,2',3',4,4',5-hexachlorobiphenyl co-treated with 2,4,5,2',4',5'-hexachlorobiphenyl co-treated with PCB 180] results in decreased expression of KIF17 mRNA (PMID 25510870)
- [2,4,4'-trichlorobiphenyl co-treated with 2,5,2',5'-tetrachlorobiphenyl co-treated with 2,4,5,2',5'-pentachlorobiphenyl co-treated with 2,2',3',4,4',5-hexachlorobiphenyl co-treated with 2,4,5,2',4',5'-hexachlorobiphenyl co-treated with PCB 180] results in increased expression of KIF18A mRNA (PMID 25510870)
- [2,4,4'-trichlorobiphenyl co-treated with 2,5,2',5'-tetrachlorobiphenyl co-treated with 2,4,5,2',5'-pentachlorobiphenyl co-treated with 2,2',3',4,4',5-hexachlorobiphenyl co-treated with 2,4,5,2',4',5'-hexachlorobiphenyl co-treated with PCB 180] results in increased expression of KIF18B mRNA (PMID 25510870)
- [2,4,4'-trichlorobiphenyl co-treated with 2,5,2',5'-tetrachlorobiphenyl co-treated with 2,4,5,2',5'-pentachlorobiphenyl co-treated with 2,2',3',4,4',5-hexachlorobiphenyl co-treated with 2,4,5,2',4',5'-hexachlorobiphenyl co-treated with PCB 180] results in increased expression of KIF1B mRNA (PMID 25510870)
- [2,4,4'-trichlorobiphenyl co-treated with 2,5,2',5'-tetrachlorobiphenyl co-treated with 2,4,5,2',5'-pentachlorobiphenyl co-treated with 2,2',3',4,4',5-hexachlorobiphenyl co-treated with 2,4,5,2',4',5'-hexachlorobiphenyl co-treated with PCB 180] results in increased expression of KIF20A mRNA (PMID 25510870)
- [2,4,4'-trichlorobiphenyl co-treated with 2,5,2',5'-tetrachlorobiphenyl co-treated with 2,4,5,2',5'-pentachlorobiphenyl co-treated with 2,2',3',4,4',5-hexachlorobiphenyl co-treated with 2,4,5,2',4',5'-hexachlorobiphenyl co-treated with PCB 180] results in increased expression of KIF20B mRNA (PMID 25510870)
- [2,4,4'-trichlorobiphenyl co-treated with 2,5,2',5'-tetrachlorobiphenyl co-treated with 2,4,5,2',5'-pentachlorobiphenyl co-treated with 2,2',3',4,4',5-hexachlorobiphenyl co-treated with 2,4,5,2',4',5'-hexachlorobiphenyl co-treated with PCB 180] results in increased expression of KIF21B mRNA (PMID 25510870)
- [2,4,4'-trichlorobiphenyl co-treated with 2,5,2',5'-tetrachlorobiphenyl co-treated with 2,4,5,2',5'-pentachlorobiphenyl co-treated with 2,2',3',4,4',5-hexachlorobiphenyl co-treated with 2,4,5,2',4',5'-hexachlorobiphenyl co-treated with PCB 180] results in increased expression of KIF23 mRNA (PMID 25510870)
- [2,4,4'-trichlorobiphenyl co-treated with 2,5,2',5'-tetrachlorobiphenyl co-treated with 2,4,5,2',5'-pentachlorobiphenyl co-treated with 2,2',3',4,4',5-hexachlorobiphenyl co-treated with 2,4,5,2',4',5'-hexachlorobiphenyl co-treated with PCB 180] results in decreased expression of KIF26B mRNA (PMID 25510870)
- [2,4,4'-trichlorobiphenyl co-treated with 2,5,2',5'-tetrachlorobiphenyl co-treated with 2,4,5,2',5'-pentachlorobiphenyl co-treated with 2,2',3',4,4',5-hexachlorobiphenyl co-treated with 2,4,5,2',4',5'-hexachlorobiphenyl co-treated with PCB 180] results in increased expression of KIF2C mRNA (PMID 25510870)
- [2,4,4'-trichlorobiphenyl co-treated with 2,5,2',5'-tetrachlorobiphenyl co-treated with 2,4,5,2',5'-pentachlorobiphenyl co-treated with 2,2',3',4,4',5-hexachlorobiphenyl co-treated with 2,4,5,2',4',5'-hexachlorobiphenyl co-treated with PCB 180] results in increased expression of KIF4 mRNA (PMID 25510870)
- [2,4,4'-trichlorobiphenyl co-treated with 2,5,2',5'-tetrachlorobiphenyl co-treated with 2,4,5,2',5'-pentachlorobiphenyl co-treated with 2,2',3',4,4',5-hexachlorobiphenyl co-treated with 2,4,5,2',4',5'-hexachlorobiphenyl co-treated with PCB 180] results in increased expression of KIF5A mRNA (PMID 25510870)
- [2,4,4'-trichlorobiphenyl co-treated with 2,5,2',5'-tetrachlorobiphenyl co-treated with 2,4,5,2',5'-pentachlorobiphenyl co-treated with 2,2',3',4,4',5-hexachlorobiphenyl co-treated with 2,4,5,2',4',5'-hexachlorobiphenyl co-treated with PCB 180] results in increased expression of KIFC1 mRNA (PMID 25510870)
- [2,4,4'-trichlorobiphenyl co-treated with 2,5,2',5'-tetrachlorobiphenyl co-treated with 2,4,5,2',5'-pentachlorobiphenyl co-treated with 2,2',3',4,4',5-hexachlorobiphenyl co-treated with 2,4,5,2',4',5'-hexachlorobiphenyl co-treated with PCB 180] results in increased expression of KIFC5B mRNA (PMID 25510870)
- [2,4,4'-trichlorobiphenyl co-treated with 2,5,2',5'-tetrachlorobiphenyl co-treated with 2,4,5,2',5'-pentachlorobiphenyl co-treated with 2,2',3',4,4',5-hexachlorobiphenyl co-treated with 2,4,5,2',4',5'-hexachlorobiphenyl co-treated with PCB 180] results in increased expression of KIN mRNA (PMID 25510870)
- [2,4,4'-trichlorobiphenyl co-treated with 2,5,2',5'-tetrachlorobiphenyl co-treated with 2,4,5,2',5'-pentachlorobiphenyl co-treated with 2,2',3',4,4',5-hexachlorobiphenyl co-treated with 2,4,5,2',4',5'-hexachlorobiphenyl co-treated with PCB 180] results in increased expression of KIRREL1 mRNA (PMID 25510870)
- [2,4,4'-trichlorobiphenyl co-treated with 2,5,2',5'-tetrachlorobiphenyl co-treated with 2,4,5,2',5'-pentachlorobiphenyl co-treated with 2,2',3',4,4',5-hexachlorobiphenyl co-treated with 2,4,5,2',4',5'-hexachlorobiphenyl co-treated with PCB 180] results in decreased expression of KISS1 mRNA (PMID 25510870)
- [2,4,4'-trichlorobiphenyl co-treated with 2,5,2',5'-tetrachlorobiphenyl co-treated with 2,4,5,2',5'-pentachlorobiphenyl co-treated with 2,2',3',4,4',5-hexachlorobiphenyl co-treated with 2,4,5,2',4',5'-hexachlorobiphenyl co-treated with PCB 180] results in increased expression of KLF11 mRNA (PMID 25510870)
- [2,4,4'-trichlorobiphenyl co-treated with 2,5,2',5'-tetrachlorobiphenyl co-treated with 2,4,5,2',5'-pentachlorobiphenyl co-treated with 2,2',3',4,4',5-hexachlorobiphenyl co-treated with 2,4,5,2',4',5'-hexachlorobiphenyl co-treated with PCB 180] results in increased expression of KLF12 mRNA (PMID 25510870)
- [2,4,4'-trichlorobiphenyl co-treated with 2,5,2',5'-tetrachlorobiphenyl co-treated with 2,4,5,2',5'-pentachlorobiphenyl co-treated with 2,2',3',4,4',5-hexachlorobiphenyl co-treated with 2,4,5,2',4',5'-hexachlorobiphenyl co-treated with PCB 180] results in increased expression of KLRA15 mRNA (PMID 25510870)
- [2,4,4'-trichlorobiphenyl co-treated with 2,5,2',5'-tetrachlorobiphenyl co-treated with 2,4,5,2',5'-pentachlorobiphenyl co-treated with 2,2',3',4,4',5-hexachlorobiphenyl co-treated with 2,4,5,2',4',5'-hexachlorobiphenyl co-treated with PCB 180] results in increased expression of KLRA16 mRNA (PMID 25510870)
- [2,4,4'-trichlorobiphenyl co-treated with 2,5,2',5'-tetrachlorobiphenyl co-treated with 2,4,5,2',5'-pentachlorobiphenyl co-treated with 2,2',3',4,4',5-hexachlorobiphenyl co-treated with 2,4,5,2',4',5'-hexachlorobiphenyl co-treated with PCB 180] results in increased expression of KLRA22 mRNA (PMID 25510870)
- [2,4,4'-trichlorobiphenyl co-treated with 2,5,2',5'-tetrachlorobiphenyl co-treated with 2,4,5,2',5'-pentachlorobiphenyl co-treated with 2,2',3',4,4',5-hexachlorobiphenyl co-treated with 2,4,5,2',4',5'-hexachlorobiphenyl co-treated with PCB 180] results in increased expression of KLRA23 mRNA (PMID 25510870)
- [2,4,4'-trichlorobiphenyl co-treated with 2,5,2',5'-tetrachlorobiphenyl co-treated with 2,4,5,2',5'-pentachlorobiphenyl co-treated with 2,2',3',4,4',5-hexachlorobiphenyl co-treated with 2,4,5,2',4',5'-hexachlorobiphenyl co-treated with PCB 180] results in increased expression of KLRA7 mRNA (PMID 25510870)
- [2,4,4'-trichlorobiphenyl co-treated with 2,5,2',5'-tetrachlorobiphenyl co-treated with 2,4,5,2',5'-pentachlorobiphenyl co-treated with 2,2',3',4,4',5-hexachlorobiphenyl co-treated with 2,4,5,2',4',5'-hexachlorobiphenyl co-treated with PCB 180] results in decreased expression of KNDC1 mRNA (PMID 25510870)
- [2,4,4'-trichlorobiphenyl co-treated with 2,5,2',5'-tetrachlorobiphenyl co-treated with 2,4,5,2',5'-pentachlorobiphenyl co-treated with 2,2',3',4,4',5-hexachlorobiphenyl co-treated with 2,4,5,2',4',5'-hexachlorobiphenyl co-treated with PCB 180] results in increased expression of KNSTRN mRNA (PMID 25510870)
- [2,4,4'-trichlorobiphenyl co-treated with 2,5,2',5'-tetrachlorobiphenyl co-treated with 2,4,5,2',5'-pentachlorobiphenyl co-treated with 2,2',3',4,4',5-hexachlorobiphenyl co-treated with 2,4,5,2',4',5'-hexachlorobiphenyl co-treated with PCB 180] results in increased expression of KNTC1 mRNA (PMID 25510870)
- [2,4,4'-trichlorobiphenyl co-treated with 2,5,2',5'-tetrachlorobiphenyl co-treated with 2,4,5,2',5'-pentachlorobiphenyl co-treated with 2,2',3',4,4',5-hexachlorobiphenyl co-treated with 2,4,5,2',4',5'-hexachlorobiphenyl co-treated with PCB 180] results in increased expression of KPNA2 mRNA (PMID 25510870)
- [2,4,4'-trichlorobiphenyl co-treated with 2,5,2',5'-tetrachlorobiphenyl co-treated with 2,4,5,2',5'-pentachlorobiphenyl co-treated with 2,2',3',4,4',5-hexachlorobiphenyl co-treated with 2,4,5,2',4',5'-hexachlorobiphenyl co-treated with PCB 180] results in decreased expression of KRT71 mRNA (PMID 25510870)
- [2,4,4'-trichlorobiphenyl co-treated with 2,5,2',5'-tetrachlorobiphenyl co-treated with 2,4,5,2',5'-pentachlorobiphenyl co-treated with 2,2',3',4,4',5-hexachlorobiphenyl co-treated with 2,4,5,2',4',5'-hexachlorobiphenyl co-treated with PCB 180] results in decreased expression of KRT78 mRNA (PMID 25510870)
- [2,4,4'-trichlorobiphenyl co-treated with 2,5,2',5'-tetrachlorobiphenyl co-treated with 2,4,5,2',5'-pentachlorobiphenyl co-treated with 2,2',3',4,4',5-hexachlorobiphenyl co-treated with 2,4,5,2',4',5'-hexachlorobiphenyl co-treated with PCB 180] results in decreased expression of KRT85 mRNA (PMID 25510870)
- [2,4,4'-trichlorobiphenyl co-treated with 2,5,2',5'-tetrachlorobiphenyl co-treated with 2,4,5,2',5'-pentachlorobiphenyl co-treated with 2,2',3',4,4',5-hexachlorobiphenyl co-treated with 2,4,5,2',4',5'-hexachlorobiphenyl co-treated with PCB 180] results in decreased expression of KRTAP19-4 mRNA (PMID 25510870)
- [2,4,4'-trichlorobiphenyl co-treated with 2,5,2',5'-tetrachlorobiphenyl co-treated with 2,4,5,2',5'-pentachlorobiphenyl co-treated with 2,2',3',4,4',5-hexachlorobiphenyl co-treated with 2,4,5,2',4',5'-hexachlorobiphenyl co-treated with PCB 180] results in decreased expression of KSR2 mRNA (PMID 25510870)
- [2,4,4'-trichlorobiphenyl co-treated with 2,5,2',5'-tetrachlorobiphenyl co-treated with 2,4,5,2',5'-pentachlorobiphenyl co-treated with 2,2',3',4,4',5-hexachlorobiphenyl co-treated with 2,4,5,2',4',5'-hexachlorobiphenyl co-treated with PCB 180] results in increased expression of L1TD1 mRNA (PMID 25510870)
- [2,4,4'-trichlorobiphenyl co-treated with 2,5,2',5'-tetrachlorobiphenyl co-treated with 2,4,5,2',5'-pentachlorobiphenyl co-treated with 2,2',3',4,4',5-hexachlorobiphenyl co-treated with 2,4,5,2',4',5'-hexachlorobiphenyl co-treated with PCB 180] results in increased expression of L3MBTL4 mRNA (PMID 25510870)
- [2,4,4'-trichlorobiphenyl co-treated with 2,5,2',5'-tetrachlorobiphenyl co-treated with 2,4,5,2',5'-pentachlorobiphenyl co-treated with 2,2',3',4,4',5-hexachlorobiphenyl co-treated with 2,4,5,2',4',5'-hexachlorobiphenyl co-treated with PCB 180] results in decreased expression of LANCL3 mRNA (PMID 25510870)
- [2,4,4'-trichlorobiphenyl co-treated with 2,5,2',5'-tetrachlorobiphenyl co-treated with 2,4,5,2',5'-pentachlorobiphenyl co-treated with 2,2',3',4,4',5-hexachlorobiphenyl co-treated with 2,4,5,2',4',5'-hexachlorobiphenyl co-treated with PCB 180] results in increased expression of LARP7 mRNA (PMID 25510870)
- [2,4,4'-trichlorobiphenyl co-treated with 2,5,2',5'-tetrachlorobiphenyl co-treated with 2,4,5,2',5'-pentachlorobiphenyl co-treated with 2,2',3',4,4',5-hexachlorobiphenyl co-treated with 2,4,5,2',4',5'-hexachlorobiphenyl co-treated with PCB 180] results in increased expression of LBR mRNA (PMID 25510870)
- [2,4,4'-trichlorobiphenyl co-treated with 2,5,2',5'-tetrachlorobiphenyl co-treated with 2,4,5,2',5'-pentachlorobiphenyl co-treated with 2,2',3',4,4',5-hexachlorobiphenyl co-treated with 2,4,5,2',4',5'-hexachlorobiphenyl co-treated with PCB 180] results in increased expression of LCA5 mRNA (PMID 25510870)
- [2,4,4'-trichlorobiphenyl co-treated with 2,5,2',5'-tetrachlorobiphenyl co-treated with 2,4,5,2',5'-pentachlorobiphenyl co-treated with 2,2',3',4,4',5-hexachlorobiphenyl co-treated with 2,4,5,2',4',5'-hexachlorobiphenyl co-treated with PCB 180] results in decreased expression of LCE1L mRNA (PMID 25510870)
- [2,4,4'-trichlorobiphenyl co-treated with 2,5,2',5'-tetrachlorobiphenyl co-treated with 2,4,5,2',5'-pentachlorobiphenyl co-treated with 2,2',3',4,4',5-hexachlorobiphenyl co-treated with 2,4,5,2',4',5'-hexachlorobiphenyl co-treated with PCB 180] results in decreased expression of LCN12 mRNA (PMID 25510870)
- [2,4,4'-trichlorobiphenyl co-treated with 2,5,2',5'-tetrachlorobiphenyl co-treated with 2,4,5,2',5'-pentachlorobiphenyl co-treated with 2,2',3',4,4',5-hexachlorobiphenyl co-treated with 2,4,5,2',4',5'-hexachlorobiphenyl co-treated with PCB 180] results in decreased expression of LDB3 mRNA (PMID 25510870)
- [2,4,4'-trichlorobiphenyl co-treated with 2,5,2',5'-tetrachlorobiphenyl co-treated with 2,4,5,2',5'-pentachlorobiphenyl co-treated with 2,2',3',4,4',5-hexachlorobiphenyl co-treated with 2,4,5,2',4',5'-hexachlorobiphenyl co-treated with PCB 180] results in increased expression of LEF1 mRNA (PMID 25510870)
- [2,4,5,2',5'-pentachlorobiphenyl co-treated with 2,4,5,2',4',5'-hexachlorobiphenyl co-treated with PCB 180] results in increased expression of LEP mRNA (PMID 24978599)
- [2,4,5,2',5'-pentachlorobiphenyl co-treated with 2,4,5,2',4',5'-hexachlorobiphenyl] results in increased expression of LEP mRNA (PMID 24978599)
- [2,4,5,2',5'-pentachlorobiphenyl co-treated with PCB 180] results in increased expression of LEP mRNA (PMID 24978599)
- [2,4,4'-trichlorobiphenyl co-treated with 2,5,2',5'-tetrachlorobiphenyl co-treated with 2,4,5,2',5'-pentachlorobiphenyl co-treated with 2,2',3',4,4',5-hexachlorobiphenyl co-treated with 2,4,5,2',4',5'-hexachlorobiphenyl co-treated with PCB 180] results in decreased expression of LEPR mRNA (PMID 25510870)
- [2,4,5,2',5'-pentachlorobiphenyl co-treated with 2,4,5,2',4',5'-hexachlorobiphenyl co-treated with PCB 180] results in decreased expression of LEPR mRNA (PMID 24978599)
- [2,4,5,2',5'-pentachlorobiphenyl co-treated with 2,4,5,2',4',5'-hexachlorobiphenyl] results in decreased expression of LEPR mRNA (PMID 24978599)
- [2,4,5,2',5'-pentachlorobiphenyl co-treated with PCB 180] results in decreased expression of LEPR mRNA (PMID 24978599)
- [2,4,4'-trichlorobiphenyl co-treated with 2,5,2',5'-tetrachlorobiphenyl co-treated with 2,4,5,2',5'-pentachlorobiphenyl co-treated with 2,2',3',4,4',5-hexachlorobiphenyl co-treated with 2,4,5,2',4',5'-hexachlorobiphenyl co-treated with PCB 180] results in decreased expression of LGR6 mRNA (PMID 25510870)
- [2,4,5,2',5'-pentachlorobiphenyl co-treated with 2,3',4,4',5-pentachlorobiphenyl] results in increased expression of LHB mRNA (PMID 27417426)
- [2,4,4'-trichlorobiphenyl co-treated with 2,5,2',5'-tetrachlorobiphenyl co-treated with 2,4,5,2',5'-pentachlorobiphenyl co-treated with 2,2',3',4,4',5-hexachlorobiphenyl co-treated with 2,4,5,2',4',5'-hexachlorobiphenyl co-treated with PCB 180] results in increased expression of LHX1 mRNA (PMID 25510870)
- [2,4,4'-trichlorobiphenyl co-treated with 2,5,2',5'-tetrachlorobiphenyl co-treated with 2,4,5,2',5'-pentachlorobiphenyl co-treated with 2,2',3',4,4',5-hexachlorobiphenyl co-treated with 2,4,5,2',4',5'-hexachlorobiphenyl co-treated with PCB 180] results in increased expression of LIAS mRNA (PMID 25510870)
- [2,4,4'-trichlorobiphenyl co-treated with 2,5,2',5'-tetrachlorobiphenyl co-treated with 2,4,5,2',5'-pentachlorobiphenyl co-treated with 2,2',3',4,4',5-hexachlorobiphenyl co-treated with 2,4,5,2',4',5'-hexachlorobiphenyl co-treated with PCB 180] results in increased expression of LILRA6 mRNA (PMID 25510870)
- [2,4,4'-trichlorobiphenyl co-treated with 2,5,2',5'-tetrachlorobiphenyl co-treated with 2,4,5,2',5'-pentachlorobiphenyl co-treated with 2,2',3',4,4',5-hexachlorobiphenyl co-treated with 2,4,5,2',4',5'-hexachlorobiphenyl co-treated with PCB 180] results in decreased expression of LIN7A mRNA (PMID 25510870)
- [2,4,4'-trichlorobiphenyl co-treated with 2,5,2',5'-tetrachlorobiphenyl co-treated with 2,4,5,2',5'-pentachlorobiphenyl co-treated with 2,2',3',4,4',5-hexachlorobiphenyl co-treated with 2,4,5,2',4',5'-hexachlorobiphenyl co-treated with PCB 180] results in decreased expression of LIN7B mRNA (PMID 25510870)
- [2,4,4'-trichlorobiphenyl co-treated with 2,5,2',5'-tetrachlorobiphenyl co-treated with 2,4,5,2',5'-pentachlorobiphenyl co-treated with 2,2',3',4,4',5-hexachlorobiphenyl co-treated with 2,4,5,2',4',5'-hexachlorobiphenyl co-treated with PCB 180] results in decreased expression of LMBRD2 mRNA (PMID 25510870)
- [2,4,4'-trichlorobiphenyl co-treated with 2,5,2',5'-tetrachlorobiphenyl co-treated with 2,4,5,2',5'-pentachlorobiphenyl co-treated with 2,2',3',4,4',5-hexachlorobiphenyl co-treated with 2,4,5,2',4',5'-hexachlorobiphenyl co-treated with PCB 180] results in increased expression of LMNB1 mRNA (PMID 25510870)
- [2,4,4'-trichlorobiphenyl co-treated with 2,5,2',5'-tetrachlorobiphenyl co-treated with 2,4,5,2',5'-pentachlorobiphenyl co-treated with 2,2',3',4,4',5-hexachlorobiphenyl co-treated with 2,4,5,2',4',5'-hexachlorobiphenyl co-treated with PCB 180] results in decreased expression of LMNTD2 mRNA (PMID 25510870)
- [2,4,4'-trichlorobiphenyl co-treated with 2,5,2',5'-tetrachlorobiphenyl co-treated with 2,4,5,2',5'-pentachlorobiphenyl co-treated with 2,2',3',4,4',5-hexachlorobiphenyl co-treated with 2,4,5,2',4',5'-hexachlorobiphenyl co-treated with PCB 180] results in decreased expression of LOXHD1 mRNA (PMID 25510870)
- [2,4,4'-trichlorobiphenyl co-treated with 2,5,2',5'-tetrachlorobiphenyl co-treated with 2,4,5,2',5'-pentachlorobiphenyl co-treated with 2,2',3',4,4',5-hexachlorobiphenyl co-treated with 2,4,5,2',4',5'-hexachlorobiphenyl co-treated with PCB 180] results in increased expression of LPAR2 mRNA (PMID 25510870)
- [2,4,4'-trichlorobiphenyl co-treated with 2,5,2',5'-tetrachlorobiphenyl co-treated with 2,4,5,2',5'-pentachlorobiphenyl co-treated with 2,2',3',4,4',5-hexachlorobiphenyl co-treated with 2,4,5,2',4',5'-hexachlorobiphenyl co-treated with PCB 180] affects the expression of LRBA mRNA (PMID 25510870)
- [2,4,4'-trichlorobiphenyl co-treated with 2,5,2',5'-tetrachlorobiphenyl co-treated with 2,4,5,2',5'-pentachlorobiphenyl co-treated with 2,2',3',4,4',5-hexachlorobiphenyl co-treated with 2,4,5,2',4',5'-hexachlorobiphenyl co-treated with PCB 180] results in decreased expression of LRRC26 mRNA (PMID 25510870)
- [2,4,4'-trichlorobiphenyl co-treated with 2,5,2',5'-tetrachlorobiphenyl co-treated with 2,4,5,2',5'-pentachlorobiphenyl co-treated with 2,2',3',4,4',5-hexachlorobiphenyl co-treated with 2,4,5,2',4',5'-hexachlorobiphenyl co-treated with PCB 180] results in decreased expression of LRRC34 mRNA (PMID 25510870)
- [2,4,4'-trichlorobiphenyl co-treated with 2,5,2',5'-tetrachlorobiphenyl co-treated with 2,4,5,2',5'-pentachlorobiphenyl co-treated with 2,2',3',4,4',5-hexachlorobiphenyl co-treated with 2,4,5,2',4',5'-hexachlorobiphenyl co-treated with PCB 180] results in decreased expression of LRRC37A mRNA (PMID 25510870)
